Pathway: lipopolysaccharide biosynthesis
Organism: Glaesserella parasuis serovar 5 (strain SH0165) (Haemophilus parasuis)

Class: Bacterial outer membrane biogenesis

Member: 2-dehydro-3-deoxyphosphooctonate aldolase, gene kdsA (HAPS_0787), UniProt B8F521, EC 2.5.1.55
  D-arabinose 5-phosphate + phosphoenolpyruvate + H2O = 3-deoxy-alpha-D-manno-2-octulosonate-8-phosphate + phosphate [RHEA:14053]
  Location: Cytoplasm
  Evidence for the pathway: by sequence model
Member: 3-deoxy-manno-octulosonate cytidylyltransferase, gene kdsB (HAPS_0972), UniProt B8F5J5, EC 2.7.7.38
  3-deoxy-alpha-D-manno-oct-2-ulosonate + CTP = CMP-3-deoxy-beta-D-manno-octulosonate + diphosphate [RHEA:23448]
  Location: Cytoplasm
  Evidence for the pathway: by sequence model
